3alpha-Hydroxysteroid
KEGG compound C03072

## Properties
Formula: C19H32O
Exact mass: 276.2453
Mol weight: 276.46

## Reactions
3alpha-Hydroxysteroid + NAD+ <=> 3-Oxosteroid + NADH + H+ (R10422, EC 1.1.1.213, 1.1.1.357)
3alpha-Hydroxysteroid + NADP+ <=> 3-Oxosteroid + NADPH + H+ (R10423, EC 1.1.1.213, 1.1.1.357)

## Comment
Generic compound in reaction hierarchy
3beta-Hydroxysteroid

## Cross-references
PubChem: 5972
ChEBI: 35347
J-GLOBAL: J2.740.518E
